MNXR139487: 4-(ethylamino)-2-hydroxy-6-(isopropylamino)-1,3,5-triazine ethylaminohydrolase

Reaction: H(+) (MNXM1) + ammelide (MNXM2636) + chloride (MNXM735978) = 4-amino-6-chloro-1,3,5-triazin-2-ol (MNXM6104) + H2O (WATER)
Mass and charge balanced.
Compounds:
- H(+) (MNXM1; mnx:PROTON), H, charge 1, SMILES [H+]
- ammelide (MNXM2636; chebi:28134), C3H4N4O2, charge 0, SMILES NC1=NC(O)=NC(O)=N1
- chloride (MNXM735978; chebi:17996), Cl, charge -1, SMILES [Cl-]
- 4-amino-6-chloro-1,3,5-triazin-2-ol (MNXM6104; chebi:27797), C3H3ClN4O, charge 0, SMILES NC1=NC(O)=NC(Cl)=N1
- H2O (WATER; mnx:WATER), H2O, charge 0, SMILES [H]O[H]
EC numbers: 3.5.4.43 (hydroxydechloroatrazine ethylaminohydrolase); 3.5.99.3 (Transferred entry: 3.5.4.43)

The same reaction in each source database:
- KEGG R06966 (4-(ethylamino)-2-hydroxy-6-(isopropylamino)-1,3,5-triazine ethylaminohydrolase): 2-Chloro-4-hydroxy-6-amino-1,3,5-triazine + H2O <=> Ammelide + Hydrochloric acid
- ModelSEED rxn07177 (4-(ethylamino)-2-hydroxy-6-(isopropylamino)-1,3,5-triazine ethylaminohydrolase; R06966): H2O + 2-Chloro-4-hydroxy-6-amino-1,3,5-triazine = H+ + Cl- + Ammelide
